Pathway figure: Comprehensive scheme for the complex regulation of cardiac non-selective autophagy in HFD-induced metabolic cardiomyopathy
Paper: Autophagy in High-Fat Diet and Streptozotocin-Induced Metabolic Cardiomyopathy: Mechanisms and Therapeutic Implications. Rong Zhou, et al. Int J Mol Sci. 2025 Feb;26(4). PMC11855906, F1
Automatic matches of the figure's words to Homo sapiens gene names (unchecked): ATG7, ADIPOQ, MST1, ALDH2, ATG12, MTOR, ATG5, BCL2, ULK1, AN

Caption: A comprehensive scheme for the complex regulation of cardiac non-selective autophagy in HFD-induced metabolic cardiomyopathy. LT-HFD (long-term high-fat diet) consumption not only activates the mTOR signaling pathway but also suppresses the AMPK signaling pathway in the heart, which impairs the initiation of phagophore nucleation. Vesicle expansion and autophagosome formation guided by ATG5-ATG12 and ATG7-LC3 was inhibited in HFD-induced metabolic cardiomyopathy. Metabolism-related enzymes included aldehyde dehydrogenase (ALDH2) and NADPH oxidase 2 (Nox2) are involved in the regulation of autophagy in metabolic cardiomyopathy. Short-term high-fat diet (ST-HFD) consumption prior to I/R promoted autophagy by the NF-kB-dependent signaling pathway. Otherwise, autophagy was activated by ST-HFD consumption in mouse hearts by inactivation of Mst1. Solid lines represent proven mechanisms, dotted lines represent unknown mechanisms. Targeted agents enclosed in yellow oval boxes are connected to therapeutic targets by blue lines. Red dots indicate LC3 II. The rest of diverse color dots indicates non-selective components involved. (↓: stimulatory modification, ⫰: inhibitory modification). (Not to scale)
